One subsystem of Larocque2014 - Metabolic reconstruction of Clostridium difficile pathogenic strain 630 (iMLTC806cdf) (BioModels MODEL1409240004), a genome-scale metabolic model of Clostridioides difficile 630: 7 reactions.

1. Adenosine 3',5'-bisphosphate 3'-phosphohydrolase, EC 3.1.3.7
   H2O + adenosine 3',5'-bisphosphate → phosphate + AMP  (cytosol)

2. hydrogen-sulfide:NAD+ oxidoreductase, EC 1.8.1.2
   3 NADH + 3 H+ + sulfite → 3 H2O + 3 NAD+ + hydrogen sulfide  (cytosol)

3. Hydrogen-sulfide:ferredoxin oxidoreductase, EC 1.8.7.1
   3 H2O + 6 oxidized ferredoxin + hydrogen sulfide ⇌ 6 H+ + 6 reduced ferredoxin + sulfite  (cytosol)

4. 3-mercaptopyruvate sulfurtransferase, EC 2.8.1.2
   sulfite + 3-mercaptopyruvate ⇌ pyruvate + H+ + thiosulfate  (cytosol)

5. thiosulfate sulfurtransferase, EC 2.8.1.1
   H+ + hydrogen cyanide + thiosulfate → sulfite + thiocyanate  (cytosol)

6. sulfite reduction
   6 H+ + sulfite → 3 H2O + hydrogen sulfide  (cytosol)

7. hydrogen-sulfide:NADP+ oxidoreductase, EC 1.8.1.2
   3 H+ + 3 NADPH + sulfite → 3 H2O + 3 NADP+ + hydrogen sulfide  (cytosol)

Subsystem: Sulfite metabolism